EC 7.6.2.4: ABC-type fatty-acyl-CoA transporter (BRENDA) (part 2 of 2)

Violante, S.; Achetib, N.; van Roermund, C.W.T.; Hagen, J.; Dodatko, T.; Vaz, F.M.; Waterham, H.R.; Chen, H.; Baes, M.; Yu, C.; Argmann, C.A.; Houten, S.M. Peroxisomes can oxidize medium- and long-chain fatty acids through a pathway involving ABCD3 and HSD17B4 (2019), FASEB J., 33, 4355-4364 .
Organisms: Homo sapiens
Protein: ABCD3 (P28288)
Natural substrates and products: ATP + H2O + C12-carnitine[side 1] -> ADP + phosphate + C12-carnitine[side 2]; ATP + H2O + C16-carnitine[side 1] -> ADP + phosphate + C16-carnitine[side 2]; ATP + H2O + fatty acyl CoA[side 1] -> ADP + phosphate + fatty acyl CoA[side 2]; ATP + H2O + lauroyl-CoA[side 1] -> ADP + phosphate + lauroyl-CoA[side 2]; ATP + H2O + palmitoyl-CoA[side 1] -> ADP + phosphate + palmitoyl-CoA[side 2]; peroxisomes accept the CoA and carnitine ester of C12:0 andC16:0 as substrate in a mechanism possibly involving ABCD3. Production of CO2 and acid-soluble products from[1-14C]C16-carnitine. Concentrations of the C16:1-, C16-, C18:2-, C18:1-, and C18-carnitines and the ratio (C16+C18:1) in CPT2 inhibited cells, overview
Substrates and products: ATP + H2O + C10-carnitine[side 1] -> ADP + phosphate + C10-carnitine[side 2] (low activity)
Cofactors: ATP
Metals and ions: Mg2+ (required)
Function: metabolism (the peroxisomal import of fatty acids is mediated by 3 ATP-binding cassette transporters (ABCD1, -2, and -3). Transport mediated by ABCD3 is crucial in the peroxisomal degradation of medium-chain fatty acids and might be involved in the production of CO2 and acid-soluble products from C16-carnitine. Mitochondrial FAO inhibition with etomoxir does not lead to significant accumulation of any acylcarnitine species); physiological function (the D-bifunctional protein (HSD17B4) and the peroxisomal ABC transporter ABCD3 are essential in peroxisomal oxidation of lauric and palmitic acid, besides mitochondrial carnitine palmitoyltransferase (CPT)2 (EC 2.3.1.21), leading to the production of peroxisomal acylcarnitine intermediates. Peroxisomes accept acyl-CoAs and oxidize acylcarnitines in a similar biochemical pathway as the mitochondria. Peroxisomal fatty acid beta-oxidation (FAO) is important when mitochondrial FAO is defective or overloaded. The peroxisomal import of fatty acids is mediated by 3 ATP-binding cassette transporters (ABCD1, -2, and -3). Transport mediated by ABCD3 is crucial in the peroxisomal degradation of medium-chain fatty acids. The peroxisomal ABC transporters transport acyl-CoA intermediates and C12/C16-carnitines, peroxisomes accept the CoA and carnitine ester of C12:0 and C16:0 as substrate in a mechanism possibly involving ABCD3)
Localisation: peroxisomal membrane
Source tissue: HEK-293 cell
Variants: construction of ABCD3 single-KO and CPT2/ABCD3 double-KO cell lines, which have undetectable ABCD3 protein levels
Cloning: ABCD3, recombinant expression in enzyme-deficient CPT2/ABCD3 KO cells
Names used: ABCD3; ATP-binding cassette sub-family D member 3 (UniProt)

Andreoletti, P.; Raas, Q.; Gondcaille, C.; Cherkaoui-Malki, M.; Trompier, D.; Savary, S. Predictive structure and topology of peroxisomal ATP-binding cassette (ABC) transporters (2017), Int. J. Mol. Sci., 18, E1593-E1607 .
Organisms: Homo sapiens
Protein: ABCD3 (P28288), ABCD1 (P33897), ABCD2 (Q9UBJ2)
Natural substrates and products: ATP + H2O + fatty acyl CoA[side 1] -> ADP + phosphate + fatty acyl CoA[side 2]
Cofactors: ATP
Metals and ions: Mg2+ (required)
Function: evolution (the LLL motif likely belongs to a hydrophobic helix, which is quite well conserved in other ABCD transporters (20-23 in ABCD3). The IL motif near the TMH 5 (I307-L308) belongs to a consensus sequence composed of three hydrophobic residues); evolution (the LLL motif likely belongs to a hydrophobic helix, which is quite well conserved in other ABCD transporters (20-36 in ABCD1). The IL motif near the TMH 5 belongs to a consensus sequence composed of three hydrophobic residues [FL]-I-[FL] (LIL in ABCD1)); structure homology modeling using the the 2.85 A resolution rod form structure of ABCB10 (PDB ID 4AYX) as template; structure homology modeling using the the 2.85 A resolution rod form structure of ABCB10 (PDB ID 4AYX) as template, low similarity between ABCB10 and ABCD1
Localisation: peroxisomal membrane (the ABCD transporter contain six transmembrane helices (positions in sequence are analyzed) (TMH) and a membrane peroxisomal targeting signal, direct involvement of this motif in peroxisomal targeting of ABCD3. Peroxisomal targeting of ABCD3 seems to depend on the presence of this motif, the TMH 1 and 2, and also on several residues located in the first 60 amino acids (L21, L22, and L23) and near the TMH 5 (I307-L308). The cytosolic helices form intracellular loops (ICLs), structure overview); peroxisomal membrane (the ABCD transporter contain six transmembrane helices (positions in sequence are analyzed) and a membrane peroxisomal targeting signal, direct involvement of this motif in peroxisomal targeting of ABCD1. The cytosolic helices form intracellular loops (ICLs), structure overview); peroxisomal membrane (the ABCD transporter contain six transmembrane helices (positions in sequence are analyzed) and a membrane peroxisomal targeting signal. The cytosolic helices form intracellular loops (ICLs), structure overview)
Subunits: homodimer (dimerization is considered as an obligatory step for stability and function of peroxisomal ABC transporters); structure modeling of ABCD1, overview
Stability: dimerization is considered as an obligatory step for stability and function of peroxisomal ABC transporters
Cloning: gene ABCD1, sequence comparisons with ABCD2 and ABCD3
Names used: ABCD1; ABCD4

Geillon, F.; Gondcaille, C.; Raas, Q.; Dias, A.M.M.; Pecqueur, D.; Truntzer, C.; Lucchi, G.; Ducoroy, P.; Falson, P.; Savary, S.; Trompier, D. Peroxisomal ATP-binding cassette transporters form mainly tetramers (2017), J. Biol. Chem., 292, 6965-6977 .
Organisms: Mus musculus
Protein: Abcd1 (P48410), Abcd2 (Q61285)
Natural substrates and products: ATP + H2O + fatty acyl CoA[side 1] -> ADP + phosphate + fatty acyl CoA[side 2]
Cofactors: ATP
Metals and ions: Mg2+ (required)
Function: evolution (the ABCD1 transporter belongs to the D subfamily of the ATP-binding cassette (ABC)2 transporter family and is encoded by the ABCD1 gene); evolution (the ABCD2 transporter belongs to the D subfamily of the ATP-binding cassette (ABC)2 transporter family and is encoded by the ABCD1 gene); absence of interaction between solubilized ABCD1 and ABCD2 within supradimeric assemblies, but ABCD1 interacts with ABCD2 in the BV-2 microglial cell line and in cell lysates, interaction analysis. ABCD1 and ABCD2 tetrameric assemblies remain unchanged during the catalytic cycle of the transporters; physiological function (ABCD1 and its homologue ABCD2 are peroxisomal ATP-binding cassette (ABC) half-transporters of fatty acyl-CoAs with both distinct and overlapping substrate specificities)
Localisation: peroxisomal membrane (ABCD1 and its homologue ABCD2 exist mainly as homotetramers in the peroxisomal membrane, quaternary structure of the ABCD1 protein in the peroxisomal membrane, overview); peroxisomal membrane (ABCD1 and its homologue ABCD2 exist mainly as homotetramers in the peroxisomal membrane, quaternary structure of the ABCD2 protein in the peroxisomal membrane, overview)
Source tissue: BV-2 cell; BV-2 cell (the microglial cells expressing ABCD2 chimeric homodimers (ABCD2-ABCD2 plus ABCD2-ABCD2-EGFP) also show tetramer formation of the proteins); microglial cell line
Subunits: heterotetramer (quaternary structure of the ABCD1 protein in the peroxisomal membrane, overview); heterotetramer (quaternary structure of the ABCD2 protein in the peroxisomal membrane, overview); homodimer (quaternary structure of the ABCD1 protein in the peroxisomal membrane, overview); homodimer (quaternary structure of the ABCD2 protein in the peroxisomal membrane, overview); homotetramer (quaternary structure of the ABCD1 protein in the peroxisomal membrane, overview); homotetramer (quaternary structure of the ABCD2 protein in the peroxisomal membrane, overview); both transporters, ABCD1 and ABCD2, exist as both homo- and heterotetramers, with a predominance of homotetramers. In addition to tetramers, some larger molecular ABCD assemblies are also found but represent only a minor fraction; both transporters, ABCD1 and ABCD2, exist as both homo- and heterotetramers, with a predominance of homotetramers. In addition to tetramers, some larger molecular ABCD assemblies are also found but represented only a minor fraction
Molecular weight: 82000 Da (monomer of ABCD1 protein, sucrose density sedimentation centrifugation analysis); 111000 Da (monomer of EGFP-tagged ABCD2 protein, sucrose density sedimentation centrifugation analysis); 215000-415000 Da (tetramer of ABCD1 protein, sucrose density sedimentation centrifugation analysis); 270000-515000 Da (tetramer of EGFP-tagged ABCD2 protein, sucrose density sedimentation centrifugation analysis)
Cloning: gene ABCD1, recombinant expression of the enzyme in COS-7 cells and in Rattus norvegicus H4IIEC3 hepatoma cell model; recombinant expression of EGFP-tagged enzyme in COS-7 cells and in Rattus norvegicus H4IIEC3 hepatoma cell model, microglial BV-2 cells expressing ABCD2 chimeric homodimers (ABCD2-ABCD2 plus ABCD2-ABCD2-EGFP) also show tetramer formation of the proteins
Names used: ABCD1; ABCD2

Imanaka, T. Biogenesis and function of peroxisomes in human disease with a focus on the ABC transporter (2019), Biol. Pharm. Bull., 42, 649-665.
Organisms: Homo sapiens
Protein: ABCD1 (P33897), ABCD3 (P28288), ABCD2 (Q9UBJ2)
Natural substrates and products: ATP + H2O + fatty acyl-CoA[side 1] -> ADP + phosphate + fatty acyl-CoA[side 2]
Substrates and products: ATP + H2O + (25R)-dihydroxycholestanoyl-CoA[side 1] -> ADP + phosphate + (25R)-dihydroxycholestanoyl-CoA[side 2]; ATP + H2O + (25R)-trihydroxycholestanoyl-CoA[side 1] -> ADP + phosphate + (25R)-trihydroxycholestanoyl-CoA[side 2]; ATP + H2O + docosahexaenoyl-CoA[side 1] -> ADP + phosphate + docosahexaenoyl-CoA[side 2] (isoform ABCD2 has an affinity for polyunsaturated fatty acids such as docosahexaenoyl-CoA); ATP + H2O + phytanoyl-CoA[side 1] -> ADP + phosphate + phytanoyl-CoA[side 2]; ATP + H2O + pristanoyl-CoA[side 1] -> ADP + phosphate + pristanoyl-CoA[side 2]; ATP + H2O + tetracosahexaenoyl-CoA[side 1] -> ADP + phosphate + tetracosahexaenoyl-CoA[side 2] (isoform ABCD2 has an affinity for polyunsaturated fatty acids such as tetracosahexaenoyl-CoA); isoform ABCD3 also possesses acyl-CoA thioesterase activity; isoform ABCD1 also possesses acyl-CoA thioesterase activity; isoform ABCD1+2+3 also possesses acyl-CoA thioesterase activity
Function: malfunction (a patient with isoform ABCD3 defect exhibits hepatosplenomegaly and severe liver disease); malfunction (the export of cholesterol from lysosomes is reduced by the mutation of isoform ABCD1. Mutation of isoform ABCD1 causes X-linked adrenoleukodystrophy); physiological function (isoform ABCD3 plays a role in the import of bile acid intermediates, as well as pristanic acid and phytanic acid); physiological function (isoform ABCD1 is involved in the transport of saturated and unsaturated very long-chain fatty acid-CoA into peroxisomes); physiological function (isoform ABCD2 is involved in the transport of saturated and unsaturated very long-chain fatty acid-CoA into peroxisomes. Isoform ABCD2 has a central role in the metabolism of monounsaturated and polyunsaturated rather than saturated very long-chain fatty acids, and may be involved in the regulation of oxidative stress and synthesis of docosahexaenoic acid)
Localisation: peroxisome
Source tissue: kidney; liver
Subunits: homodimer
Cloning: expressed in Pichia pastoris
Names used: 70-kDa peroxisomal membrane protein; ABCD 3; ABCD1; ABCD2; adrenoleukodystrophy protein; ALDP; ALDP-related protein; ALDRP; PMP70